Equation: hercynine + L-cysteine + O2 = S-(hercyn-2-yl)-L-cysteine S-oxide + H2O
Left side:
- hercynine [Nα,Nα,Nα-trimethyl-L-histidine]: CHEBI:15781; formula C9H15N3O2, charge 0; SMILES C[N+](C)(C)[C@@H](Cc1c[nH]cn1)C(=O)[O-]
- L-cysteine [L-cysteine zwitterion]: CHEBI:35235; formula C3H7NO2S, charge 0; SMILES [NH3+][C@@H](CS)C(=O)[O-]
- O2 [dioxygen]: CHEBI:15379; formula O2, charge 0; SMILES O=O
Right side:
- S-(hercyn-2-yl)-L-cysteine S-oxide [hercynylcysteine sulfoxide zwitterion]: CHEBI:82706; formula C12H20N4O5S, charge 0; SMILES C[N+](C)(C)[C@@H](Cc1c[nH]c(S(=O)C[C@H]([NH3+])C(=O)[O-])n1)C(=O)[O-]
- H2O [water]: CHEBI:15377; formula H2O, charge 0; SMILES O
Reaction SMILES (left to right): C[N+](C)(C)[C@@H](CC1=CNC=N1)C(=O)[O-].[NH3+][C@@H](CS)C(=O)[O-].O=O>>C[N+](C)(C)[C@@H](CC1=CNC(S(=O)C[C@H]([NH3+])C(=O)[O-])=N1)C(=O)[O-].[H]O[H]
Status: approved, chemically balanced.

Enzymes curated in Swiss-Prot (4 proteins, 4 organisms):
- Neurospora crassa (strain ATCC 24698 / 74-OR23-1A / CBS 708.71 / DSM 1257 / FGSC 987): egt-1 (Q7RX33; experimental; PMID:25275953, PMID:4276459)
- Aspergillus fumigatus (strain ATCC MYA-4609 / CBS 101355 / FGSC A1100 / Af293) (Neosartorya fumigata): egtA (Q4WZV3; physiological direction left-to-right; by similarity)
- Aspergillus oryzae (strain ATCC 42149 / RIB 40) (Yellow koji mold): egt1 (Q2UD95; physiological direction left-to-right; by similarity)
- Schizosaccharomyces pombe (strain 972 / ATCC 24843) (Fission yeast): egt1 (O94632; by similarity)

Literature: PMID:24828577, PMID:25275953, PMID:4276459

Enzyme classification: EC 1.21.3.10, hercynylcysteine S-oxide synthase
Gene Ontology function: GO:0061686 hercynylcysteine sulfoxide synthase activity
Cross-references: MetaCyc RXN-15801; KEGG R11014
Rhea entry RHEA:42704.
